Ankrah2021 - Genome scale metabolic model of Drosophila gut microbe Lactobacillus brevis (BioModels MODEL2002040005): Serine biosynthesis
Organism: Levilactobacillus brevis
3 reactions and 6 genes.

1. Glycerate kinase, EC 2.7.1.31
   ATP + (R)-Glycerate => 3-Phospho-D-glycerate + ADP + H+  (cytoplasm)
   Genes: LbDm2_0707 or LbDm2_0909 or LbDm2_1649

2. Phosphoglycerate dehydrogenase, EC 1.1.1.95
   3-Phospho-D-glycerate + NAD+ => 3-Phosphohydroxypyruvate + H+ + NADH  (cytoplasm)
   Genes: LbDm2_0806 or LbDm2_2121 or LbDm2_1273

3. Phosphoserine phosphatase (L-serine), EC 3.1.3.3
   H2O + O-Phospho-L-serine => Phosphate + L-Serine  (cytoplasm)

Genes: LbDm2_0707, LbDm2_0909, LbDm2_1649, LbDm2_0806, LbDm2_2121, LbDm2_1273